# Cardiolipin Biosynthesis (SMP0080852, PW081868)

Organism: Arabidopsis thaliana
Category: Metabolite Pathway / Metabolic

## Reactions and transport
1. Dihydroxyacetone phosphate + Hydrogen Ion + NADH => NAD + Glycerol 3-phosphate; catalyst: Glycerol-3-phosphate dehydrogenase [NAD(+)], chloroplastic (DHAPRD); in Cytosol
2. long-chain fatty acyl-CoA + Glycerol 3-phosphate => 1-acyl-sn-glycerol 3-phosphate + Coenzyme A; catalyst: glycerol-3-phosphate acyltransferase 1 (GPAT1); EC 2.3.1.15; in Mitochondrial Outer Membrane
3. long-chain fatty acyl-CoA + 1-acyl-sn-glycerol 3-phosphate => 1,2-diacyl-sn-glycerol 3-phosphate + Coenzyme A; catalyst: 1-acyl-sn-glycerol-3-phosphate acyltransferase 3 (LPAT3); in Mitochondrial Outer Membrane
4. Transport: 1,2-diacyl-sn-glycerol 3-phosphate [Mitochondrial Inner Membrane] <=> 1,2-diacyl-sn-glycerol 3-phosphate [Mitochondrial Outer Membrane]; spontaneous
5. Cytidine triphosphate + 1,2-diacyl-sn-glycerol 3-phosphate => Pyrophosphate + a CDP-diacylglycerol; catalyst: Phosphatidate cytidylyltransferase 1 (CDS1); EC 2.7.7.41; in Mitochondrial Inner Membrane
6. a CDP-diacylglycerol + Glycerol 3-phosphate => Cytidine monophosphate + an L-1-phosphatidylglycerol-phosphate; catalyst: CDP-diacylglycerol--glycerol-3-phosphate 3-phosphatidyltransferase 1, chloroplastic (PGP1); in Mitochondrial Inner Membrane
7. an L-1-phosphatidylglycerol-phosphate + Water => Phosphate + an L-1-phosphatidyl-glycerol; catalyst: Putative dual specificity protein phosphatase DSP8 (AT2G35680); in Mitochondrial Inner Membrane
8. a CDP-diacylglycerol + an L-1-phosphatidyl-glycerol => Cytidine monophosphate + a cardiolipin; catalyst: Cardiolipin synthase (CMP-forming), mitochondrial (CLS); in Mitochondrial Inner Membrane

## Linked pathways
Glycolysis via Dihydroxyacetone phosphate

## Proteins
Cardiolipin synthase (CMP-forming), mitochondrial (CLS, Q93YW7); Phosphatidate cytidylyltransferase 1 (CDS1, O04928); 1-acyl-sn-glycerol-3-phosphate acyltransferase 3 (LPAT3, Q9SYC8); Putative dual specificity protein phosphatase DSP8 (AT2G35680, Q9ZQP1); glycerol-3-phosphate acyltransferase 1 (GPAT1, Q9SHJ5); CDP-diacylglycerol--glycerol-3-phosphate 3-phosphatidyltransferase 1, chloroplastic (PGP1, O80952); Glycerol-3-phosphate dehydrogenase [NAD(+)] 1, chloroplastic (DHAPRD, Q9SCX9)

## Metabolites
1,2-diacyl-sn-glycerol 3-phosphate; 1-acyl-sn-glycerol 3-phosphate; Coenzyme A; Cytidine monophosphate; Cytidine triphosphate; Dihydroxyacetone phosphate; Glycerol 3-phosphate; Hydrogen Ion; NAD; NADH; Phosphate; Pyrophosphate; Water; a CDP-diacylglycerol; a cardiolipin; an L-1-phosphatidyl-glycerol; an L-1-phosphatidylglycerol-phosphate; long-chain fatty acyl-CoA

## Description
Cardiolipin (CL) is an important component of the inner mitochondrial membrane, and it is essential for the optimal function of numerous enzymes that are involved in mitochondrial energy metabolism . Cardiolipin biosynthesis occurs mainly in the mitochondria. All membrane-localized enzymes are coloured dark green in the image. First, dihydroxyacetone phosphate (or glycerone phosphate) from glycolysis is used by the chloroplastic enzyme glycerol-3-phosphate dehydrogenase [NAD(+)] to synthesize sn-glycerol 3-phosphate. Second, the mitochondrial enzyme glycerol-3-phosphate acyltransferase esterifies an acyl-group to the sn-1 position of sn-glycerol 3-phosphate to form 1-acyl-sn-glycerol 3-phosphate (lysophosphatidic acid or LPA). Third, the enzyme 1-acyl-sn-glycerol-3-phosphate acyltransferase converts LPA into phosphatidic acid (PA or 1,2-diacyl-sn-glycerol 3-phosphate) by esterifying an acyl-group to the sn-2 position of the glycerol backbone. PA is then transferred to the inner mitochondrial membrane to continue cardiolipin synthesis. Fourth, magnesium-dependent phosphatidate cytidylyltransferase catalyzes the conversion of PA into CDP-diacylglycerol. Fifth, CDP-diacylglycerol--glycerol-3-phosphate 3-phosphatidyltransferase synthesizes phosphatidylglycerophosphate (PGP). Sixth, phosphatidylglycerophosphatase and protein-tyrosine phosphatase dephosphorylates PGP to form phosphatidylglycerol (PG). Last, cardiolipin synthase catalyzes the synthesis of cardiolipin by transferring a phosphatidyl group from a second CDP-diacylglycerol to PG. It requires a divalent metal cation cofactor.

## References
PMID 22409430, PMID 22303259, PMID 9628582, PMID 27862469, PMID 14593172, PMID 12897259, PMID 11130712, PMID 14993207, PMID 12068104, PMID 10617197